# RIPK1+RIPK3+TRADD+TRAF2+TRAF5
Organism: Homo sapiens
Identifier: complex of O00463_Q12933_Q13546_Q15628_Q9Y572

Regulation collected from pathway and interaction resources:
1. Signalling regulators without a cited paper, each activates RIPK1+RIPK3+TRADD+TRAF2+TRAF5: TNFRSF1A [KEGG-MEDICUS]

Intercellular roles and location: intracellular